SH2D1B: pathway-derived functional interactions
Reactome functional interaction network. Organism: Homo sapiens.

- SH2D1B is functionally linked, without direction, to [same complex, shared input] SLAMF6.